One subsystem of Recon 2, a genome-scale metabolic model of Homo sapiens, version 2.04: 173 reactions and 97 genes (part 2 of 2).

76. methylsterol monooxygenase Biosynthesis of steroids EC:1.14.13.72
   2 O2 + H+ + NADPH + 14-demethyllanosterol => 2 H2O + NADP+ + 4alpha-Methylzymosterol-4-carboxylate  (endoplasmic reticulum)
   Evidence: PMID 14653780, 6299366, 7430141 Closed in the default model.

77. sterol-4alpha-carboxylate 3-dehydrogenase (decarboxylating) Biosynthesis of steroids EC:1.1.1.170
   NADP+ + 4alpha-Methylzymosterol-4-carboxylate => H+ + NADPH + CO2 + 3-Keto-4-methylzymosterol  (endoplasmic reticulum)
   Evidence: PMID 10369263, 11969204, 12837764, 14506130, 7946524 Closed in the default model.

78. hydroxysteroid (17-beta) dehydrogenase 7  Biosynthesis of steroids EC:1.1.1.270
   3 H+ + NADP+ + 3-Keto-4-methylzymosterol <=> NADPH + 4alpha-Methylzymosterol  (endoplasmic reticulum)
   Genes: HSD17B7
   Evidence: PMID 10544267, 12732193, 12829805

79. NAD(P) dependent steroid dehydrogenase-like  EC:1.1.1.170
   NAD+ + 4alpha-Methylzymosterol-4-carboxylate => H+ + CO2 + NADH + 3-Keto-4-methylzymosterol  (endoplasmic reticulum)
   Evidence: PMID 10369263, 11969204, 12837764, 14506130, 7946524 Closed in the default model.

80. EC:3.1.1.13
   H2O + Cholesterol-ester-palm => H+ + cholesterol + Hexadecanoate (n-C16:0)  (lysosome)
   Genes: LIPA or CEL
   Evidence: PMID 11230747, 8112342

81. EC:3.1.1.13
   H2O + Cholesterol-ester-stea => cholesterol + stearidonic acid C18:4, n-3  (lysosome)
   Genes: LIPA or CEL
   Evidence: PMID 11230747, 8112342 Closed in the default model.

82. EC:3.1.1.13
   H2O + Cholesterol-ester-ol => H+ + cholesterol + octadecenoate (n-C18:1)  (lysosome)
   Genes: LIPA or CEL
   Evidence: PMID 11230747, 8112342

83. EC:3.1.1.13
   H2O + Cholesterol-ester-lin => H+ + cholesterol + linoleate  (lysosome)
   Genes: LIPA or CEL
   Evidence: PMID 11230747, 8112342

84. EC:3.1.1.13
   H2O + Cholesterol-ester-arach => H+ + cholesterol + arachidonate  (lysosome)
   Genes: LIPA or CEL
   Evidence: PMID 11230747, 8112342 Closed in the default model.

85. EC:2.3.1.15
   Palmitoyl-CoA (n-C16:0CoA) + Glycerol 3-phosphate => CoA + 1-Acylglycerol-3P-palm  (cytosol)
   Genes: GPAT3 or GPAT4
   Evidence: PMID 12573444, 17170135, 17389595 Closed in the default model.

86. EC:2.3.1.15
   trans-Hexadec-2-enoyl-CoA + Glycerol 3-phosphate => CoA + 1-Acylglycerol-3P-palmn  (cytosol)
   Genes: GPAT3 or GPAT4
   Evidence: PMID 12573444, 17170135, 17389595 Closed in the default model.

87. EC:2.3.1.15
   Stearoyl-CoA (n-C18:0CoA) + Glycerol 3-phosphate => CoA + 1-Acylglycerol-3P-stea  (cytosol)
   Genes: GPAT3 or GPAT4
   Evidence: PMID 12573444, 17170135, 17389595 Closed in the default model.

88. EC:2.3.1.15
   linoleic coenzyme A + Glycerol 3-phosphate => CoA + 1-Acylglycerol-3P-lin  (cytosol)
   Genes: GPAT3 or GPAT4
   Evidence: PMID 12573444, 17170135, 17389595 Closed in the default model.

89. EC:2.3.1.15
   arachidonoyl-CoA(4-) + Glycerol 3-phosphate => CoA + 1-Acylglycerol-3P-arach  (cytosol)
   Genes: GPAT3 or GPAT4
   Evidence: PMID 12573444, 17170135, 17389595 Closed in the default model.

90. Postulated transport reaction, EC 6.2.1.3
   FADH2 [mitochondrion] + FAD [cytosol] => FAD [mitochondrion] + FADH2 [cytosol]
   Evidence: PMID 8584017 Closed in the default model.

91. Virtual reaction/potential definition
   H2O + ATP => ADP + phosphate + ATP-energy  (cytosol)
   Evidence: PMID 17466261 Closed in the default model.

92. Virtual reaction/potential definition
   H2O + ATP => ADP + phosphate + ATP-energy  (mitochondrion)
   Evidence: PMID 17466261 Closed in the default model.

93. Virtual reaction/potential definition
   NADH => NAD+ + NADH-redox-potential  (endoplasmic reticulum)
   Evidence: PMID 17466261 Closed in the default model.

94. Virtual reaction/potential definition
   NADH => NAD+ + NADH-redox-potential  (cytosol)
   Evidence: PMID 17466261 Closed in the default model.

95. Virtual reaction/potential definition
   NADH => NAD+ + NADH-redox-potential  (mitochondrion)
   Evidence: PMID 17466261 Closed in the default model.

96. Virtual reaction/potential definition
   NADH => NAD+ + NADH-redox-potential  (peroxisome)
   Evidence: PMID 17466261 Closed in the default model.

97. Virtual reaction/potential definition
   NADPH => NADP+ + NADPH-redox-potential  (endoplasmic reticulum)
   Evidence: PMID 17466261 Closed in the default model.

98. Virtual reaction/potential definition
   NADPH => NADP+ + NADPH-redox-potential  (cytosol)
   Evidence: PMID 17466261 Closed in the default model.

99. Virtual reaction/potential definition
   NADPH => NADP+ + NADPH-redox-potential  (mitochondrion)
   Evidence: PMID 17466261 Closed in the default model.

100. Virtual reaction/potential definition
   NADPH => NADP+ + NADPH-redox-potential  (peroxisome)
   Evidence: PMID 17466261 Closed in the default model.

101. Virtual reaction/potential definition
   FADH2 => FAD + FADH-redox-potential  (cytosol)
   Evidence: PMID 17466261 Closed in the default model.

102. Virtual reaction/potential definition
   (2R,3S,4R,5R)-5-(6-amino-9H-purin-9-yl)-4-hydroxy-2-({[(sulfonatooxy)phosphinato]oxy}methyl)oxolan-3-yl phosphate => adenosine 3',5'-bismonophosphate(4-) + activated-sulphur  (cytosol)
   Evidence: PMID 17466261 Closed in the default model.

103. S-(hydroxymethyl)glutathione synthase Methane metabolism EC:4.4.1.22
   formaldehyde + Reduced glutathione <=> S-(hydroxymethyl)glutathione(1-)  (cytosol)

104. S-(hydroxymethyl)glutathione dehydrogenase Methane metabolism EC:1.1.1.284
   NAD+ + S-(hydroxymethyl)glutathione(1-) <=> H+ + NADH + S-formylglutathionate(1-)  (cytosol)
   Genes: ADH5
   Evidence: PMID 18288723

105. amylo-1,6-glucosidase, 4-alpha-glucanotransferase  EC:2.4.1.25
   phosphorylase-limit dextrin (glycogenin-1,6{4[1,4-Glc], 4[1,4-Glc]}) => Glycogenin-G7G1  (cytosol)
   Genes: AGL
   Evidence: PMID 12133002, 4475632, 5810070 Closed in the default model.

106. amylo-1,6-glucosidase, 4-alpha-glucanotransferase  EC:3.2.1.33
   H2O + Glycogenin-G7G1 => D-glucose + glycogen, structure 3 (glycogenin-7[1,4-Glc])  (cytosol)
   Genes: AGL
   Evidence: PMID 12133002, 4475632, 5810070 Closed in the default model.

107. D-Galactosyl-N-acetyl-D-galactosaminyl-(N-acetylneuraminyl)-D- galactosyl-D-glucosylceramide galactohydrolase EC:3.2.1.23
   H2O + GM1-pool => D-Galactose + GM2-pool  (extracellular space)
   Genes: GLB1
   Evidence: PMID 12133002, 4475632, 5810070 Closed in the default model.

108. Carbonic acid hydro-lyase Nitrogen metabolism EC:4.2.1.1
   H+ + Bicarbonate <=> H2O + CO2  (extracellular space)
   Genes: CA12 or CA2 or CA9 or CA14 or CA6 or CA1 or CA4 or CA7 or CA8 or CA13
   Evidence: PMID 10938543, 11493685, 12713833, 12747791, 14640555, 17259996, 17504134, 17826101, 7011879, 7672338

109. EC:1.3.3.6
   Butanoyl-CoA + ubiquinone-10 => crotonoyl-CoA(4-) + Ubiquinol-10  (mitochondrion)
   Genes: ACOX3 or ACOX1
   Evidence: PMID 17603022, 1774065, 3597357, 6240978, 7876265

110. L-proline:(acceptor) oxidoreductase Arginine and proline metabolism EC:1.5.99.8
   Ubiquinol-10 + L-proline <=> 5 H+ + ubiquinone-10 + 1-Pyrroline-5-carboxylate  (mitochondrion)
   Genes: PRODH
   Evidence: PMID 18506409

111. EC:2.3.1.86
   2 O2 + 4 H+ + 2 NADPH + 2 Malonyl-CoA + gamma-linolenoyl-CoA(4-) <=> 2 H2O + 2 NADP+ + 4 CO2 + 2 CoA + dihomo-gamma-linolenyl coenzyme A  (endoplasmic reticulum)

112. EC:2.3.1.16, EC 2.3.1.86
   CoA + 3-oxolaur-cis-5-enoyl-CoA => Acetyl-CoA + cis-dodec-3-enoyl-CoA(4-)  (mitochondrion)
   Genes: HADHB and (ACAA2 or ACAA1) Closed in the default model.

113. RE2848
   5 H+ + 5 superoxide + 3 docosahexaenoate <=> 4 H2O + 3 11-peroxy-docosahexaenoate  (cytosol)
   Evidence: PMID 10694406

114. RE2849
   5 H+ + 5 superoxide + 3 docosahexaenoate <=> 4 H2O + 3 7-peroxy-docosahexaenoate  (cytosol)
   Evidence: PMID 10694406

115. RE2850
   5 H+ + 5 superoxide + 3 docosahexaenoate <=> 4 H2O + 3 14-peroxy-docosahexaenoate  (cytosol)
   Evidence: PMID 10694406

116. RE2851
   5 H+ + 5 superoxide + 3 docosahexaenoate <=> 4 H2O + 3 17-peroxy-docosahexaenoate  (cytosol)
   Evidence: PMID 10694406

117. RE2852
   5 H+ + 5 superoxide + 3 docosahexaenoate <=> 4 H2O + 3 10-peroxy-docosahexaenoate  (cytosol)
   Evidence: PMID 10694406

118. RE2860
   O2 + L-ascorbate + 10-peroxy-docosahexaenoate => monodehydroascorbate(1-) + 14-hydroperoxy-H4-neuroprostane  (cytosol)
   Evidence: PMID 10694406, 12088281

119. RE2872
   H+ + L-ascorbate + 14-hydroperoxy-H4-neuroprostane <=> H2O + dehydroascorbide(1-) + 14-hydroxy-E4-neuroprostane  (cytosol)
   Evidence: PMID 10694406, 12088281

120. RE2866
   H+ + L-ascorbate + 7-hydroperoxy-H4-neuroprostane <=> H2O + dehydroascorbide(1-) + 7-hydroxy-E4-neuroprostane  (cytosol)
   Evidence: PMID 10694406, 12088281

121. RE2867
   H+ + L-ascorbate + 7-hydroperoxy-H4-neuroprostane <=> H2O + dehydroascorbide(1-) + 7-hydroxy-D4-neuroprostane  (cytosol)
   Evidence: PMID 10694406, 12088281

122. RE2868
   H+ + L-ascorbate + 11-hydroperoxy-H4-neuroprostane <=> H2O + dehydroascorbide(1-) + 11-hydroxy-E4-neuroprostane  (cytosol)
   Evidence: PMID 10694406, 12088281

123. RE2869
   H+ + L-ascorbate + 11-hydroperoxy-H4-neuroprostane <=> H2O + dehydroascorbide(1-) + 11-hydroxy-D4-neuroprostane  (cytosol)
   Evidence: PMID 10694406, 12088281

124. RE2870
   H+ + L-ascorbate + 10-hydroperoxy-H4-neuroprostane <=> H2O + dehydroascorbide(1-) + 10-hydroxy-E4-neuroprostane  (cytosol)
   Evidence: PMID 10694406, 12088281

125. RE2871
   H+ + L-ascorbate + 10-hydroperoxy-H4-neuroprostane <=> H2O + dehydroascorbide(1-) + 10-hydroxy-D4-neuroprostane  (cytosol)
   Evidence: PMID 10694406, 12088281

126. RE2873
   H+ + L-ascorbate + 14-hydroperoxy-H4-neuroprostane <=> H2O + dehydroascorbide(1-) + 14-hydroxy-D4-neuroprostane  (cytosol)
   Evidence: PMID 10694406, 12088281

127. RE2874
   H+ + L-ascorbate + 13-hydroperoxy-H4-neuroprostane <=> H2O + dehydroascorbide(1-) + 13-hydroxy-E4-neuroprostane  (cytosol)
   Evidence: PMID 10694406, 12088281

128. RE2878
   H+ + L-ascorbate + 20-hydroperoxy-H4-neuroprostane <=> H2O + dehydroascorbide(1-) + 20-hydroxy-D4-neuroprostane  (cytosol)
   Evidence: PMID 10694406, 12088281

129. RE2880
   H+ + L-ascorbate + 20-hydroperoxy-H4-neuroprostane <=> H2O + dehydroascorbide(1-) + 20-hydroxy-E4-neuroprostane  (cytosol)
   Evidence: PMID 10694406, 12088281

130. RE2853
   5 H+ + 5 superoxide + 3 docosahexaenoate <=> 4 H2O + 3 16-peroxy-docosahexaenoate  (cytosol)
   Evidence: PMID 10694406

131. RE2854
   5 H+ + 5 superoxide + 3 docosahexaenoate <=> 4 H2O + 3 8-peroxy-docosahexaenoate  (cytosol)
   Evidence: PMID 10694406

132. RE2856
   7 O2 + 5 docosahexaenoate => 2 H2O + 4 11-peroxy-docosahexaenoate + 4-hydroperoxy-H4-neuroprostane  (cytosol)
   Evidence: PMID 10694406, 12088281

133. RE2864
   2 H+ + 4-hydroperoxy-H4-neuroprostane <=> H2O + 4-hydroxy-D4-neuroprostane  (cytosol)
   Evidence: PMID 10694406, 12088281

134. RE2865
   2 H+ + 4-hydroperoxy-H4-neuroprostane <=> H2O + 4-hydroxy-E4-neuroprostane  (cytosol)
   Evidence: PMID 10694406, 12088281

135. RE2857
   7 O2 + 5 docosahexaenoate => 2 H2O + 4 11-peroxy-docosahexaenoate + 7-hydroperoxy-H4-neuroprostane  (cytosol)
   Evidence: PMID 10694406, 12088281

136. RE2858
   7 O2 + 5 docosahexaenoate => 2 H2O + 4 14-peroxy-docosahexaenoate + 10-hydroperoxy-H4-neuroprostane  (cytosol)
   Evidence: PMID 10694406, 12088281

137. RE2859
   7 O2 + 5 docosahexaenoate => 2 H2O + 4 7-peroxy-docosahexaenoate + 11-hydroperoxy-H4-neuroprostane  (cytosol)
   Evidence: PMID 10694406, 12088281

138. RE2861
   7 O2 + 5 docosahexaenoate => 2 H2O + 4 17-peroxy-docosahexaenoate + 13-hydroperoxy-H4-neuroprostane  (cytosol)
   Evidence: PMID 10694406, 12088281

139. RE2875
   2 H+ + 13-hydroperoxy-H4-neuroprostane <=> H2O + 13-hydroxy-D4-neuroprostane  (cytosol)
   Evidence: PMID 10694406, 12088281

140. RE2862
   7 O2 + 5 docosahexaenoate => 2 H2O + 4 16-peroxy-docosahexaenoate + 20-hydroperoxy-H4-neuroprostane  (cytosol)
   Evidence: PMID 10694406, 12088281

141. RE2863
   7 O2 + 5 docosahexaenoate => 2 H2O + 4 14-peroxy-docosahexaenoate + 17-hydroperoxy-H4-neuroprostane  (cytosol)
   Evidence: PMID 10694406, 12088281

142. RE2876
   2 H+ + 17-hydroperoxy-H4-neuroprostane <=> H2O + 17-hydroxy-E4-neuroprostane  (cytosol)
   Evidence: PMID 10694406, 12088281

143. RE2877
   2 H+ + 17-hydroperoxy-H4-neuroprostane <=> H2O + 17-hydroxy-D4-neuroprostane  (cytosol)
   Evidence: PMID 10694406, 12088281

144. oxaloacetate decarboxylase, EC 1.1.1.38, 1.1.1.40, 4.1.1.3
   H+ + Oxaloacetate => pyruvate + CO2  (cytosol)

145. NADH:ferricytochrome-b5 oxidoreductase Aminosugars metabolism EC:1.6.2.2
   NADH + 2 Ferricytochrome b5 => NAD+ + 2 Ferrocytochrome b5  (cytosol)
   Genes: CYB5R3 or CYB5R1 or CYB5R2
   Evidence: PMID 2500149, 6841358, 7294831, 8143727 Closed in the default model.

146. steroyl-CoA,hydrogen-donor:oxygen oxidoreductase Polyunsaturated fatty acid biosynthesis EC:1.14.19.1
   O2 + Palmitoyl-CoA (n-C16:0CoA) + 2 Ferrocytochrome b5 => 2 H2O + 2 Ferricytochrome b5 + palmitoleyl-CoA(4-)  (cytosol)
   Genes: SCD or SCD5
   Evidence: PMID 15907797, 17530838, 18286258 Closed in the default model.

147. steroyl-CoA,hydrogen-donor:oxygen oxidoreductase Polyunsaturated fatty acid biosynthesis EC:1.14.19.1
   O2 + Stearoyl-CoA (n-C18:0CoA) + 2 Ferrocytochrome b5 => 2 H2O + Octadecenoyl-CoA (n-C18:1CoA) + 2 Ferricytochrome b5  (cytosol)
   Genes: SCD or SCD5
   Evidence: PMID 15907797, 17530838, 18286258 Closed in the default model.

148. EC:2.3.1.15
   Octadecenoyl-CoA (n-C18:1CoA) + Glycerol 3-phosphate => CoA + 1-Acylglycerol-3P-ol  (cytosol)
   Genes: GPAT3 or GPAT4
   Evidence: PMID 12573444, 17170135, 17389595 Closed in the default model.

149. L-Histidine:4-aminobutanoate ligase (AMP-forming) Urea cycle and metabolism of amino groups EC:6.3.2.11
   ATP + 4-Aminobutanoate + L-histidine => 2 H+ + AMP + Diphosphate + Homocarnosine  (cytosol)
   Genes: CARNS1
   Evidence: PMID 448355, 487087 Closed in the default model.

150. alpha-Aminobutyryl histidine hydrolase Urea cycle and metabolism of amino groups EC:3.4.13.3
   H2O + Homocarnosine => 4-Aminobutanoate + L-histidine  (cytosol)
   Evidence: PMID 2334521, 4026801 Closed in the default model.

151. Gentisate aldehyde:NAD+ oxidoreductase Tyrosine metabolism EC:1.2.1.29
   H2O + NAD+ + Gentisate aldehyde <=> 2 H+ + NADH + 2,5-dihydroxybenzoate  (cytosol)
   Evidence: PMID 11569919, 16143537

152. aldehyde oxidase Tyrosine metabolism EC:1.2.3.1
   Hydrogen peroxide + H+ + 2,5-dihydroxybenzoate <=> H2O + O2 + Gentisate aldehyde  (cytosol)
   Genes: AOX1
   Evidence: PMID 11569919, 16143537

153. (S)-Methylmalonate semialdehyde:NAD+ oxidoreductase Valine, leucine and isoleucine degradation EC:1.2.1.3
   H2O + NAD+ + 2-methyl-3-oxopropanoate <=> 2 H+ + NADH + Methylmalonate  (cytosol)
   Genes: ALDH3A2 or ALDH2 or ALDH1B1 or ALDH9A1 or ALDH7A1
   Evidence: PMID 10947204, 10989432, 1527093, 16683190, 8120000, 8155713, 8634152, 9787093

154. (S)-Methylmalonate semialdehyde:oxygen oxidoreductase Valine, leucine and isoleucine degradation EC:1.2.3.1
   Hydrogen peroxide + H+ + Methylmalonate <=> H2O + O2 + 2-methyl-3-oxopropanoate  (cytosol)
   Genes: AOX1
   Evidence: PMID 11569919, 16143537

155. EC:2.3.1.26
   cholesterol + Palmitoyl-CoA (n-C16:0CoA) => CoA + Cholesterol-ester-palm  (endoplasmic reticulum)
   Genes: SOAT1 or SOAT2
   Evidence: PMID 2760547, 7822296, 9242919

156. EC:3.1.1.13
   H2O + Cholesterol-ester-palm => H+ + cholesterol + Hexadecanoate (n-C16:0)  (endoplasmic reticulum)
   Genes: LIPA or CEL
   Evidence: PMID 11230747, 8112342

157. EC:2.3.1.26
   cholesterol + trans-Hexadec-2-enoyl-CoA => CoA + Cholesterol-ester-palmn  (endoplasmic reticulum)
   Genes: SOAT1 or SOAT2
   Evidence: PMID 2760547, 7822296, 9242919 Closed in the default model.

158. EC:3.1.1.13
   H2O + Cholesterol-ester-palmn => H+ + cholesterol + Hexadecenoate (n-C16:1)  (endoplasmic reticulum)
   Genes: LIPA or CEL
   Evidence: PMID 11230747, 8112342 Closed in the default model.

159. EC:2.3.1.26
   cholesterol + Stearoyl-CoA (n-C18:0CoA) => CoA + Cholesterol-ester-stea  (endoplasmic reticulum)
   Genes: SOAT1 or SOAT2
   Evidence: PMID 2760547, 7822296, 9242919 Closed in the default model.

160. EC:3.1.1.13
   H2O + Cholesterol-ester-stea => cholesterol + stearidonic acid C18:4, n-3  (endoplasmic reticulum)
   Genes: LIPA or CEL
   Evidence: PMID 11230747, 8112342 Closed in the default model.

161. EC:2.3.1.26
   cholesterol + Octadecenoyl-CoA (n-C18:1CoA) => CoA + Cholesterol-ester-ol  (endoplasmic reticulum)
   Genes: SOAT1 or SOAT2
   Evidence: PMID 2760547, 7822296, 9242919

162. EC:3.1.1.13
   H2O + Cholesterol-ester-ol => H+ + cholesterol + octadecenoate (n-C18:1)  (endoplasmic reticulum)
   Genes: LIPA or CEL
   Evidence: PMID 11230747, 8112342

163. EC:2.3.1.26
   cholesterol + linoleic coenzyme A => CoA + Cholesterol-ester-lin  (endoplasmic reticulum)
   Genes: SOAT1 or SOAT2
   Evidence: PMID 2760547, 7822296, 9242919

164. EC:3.1.1.13
   H2O + Cholesterol-ester-lin => H+ + cholesterol + linoleate  (endoplasmic reticulum)
   Genes: LIPA or CEL
   Evidence: PMID 11230747, 8112342

165. EC:2.3.1.26
   cholesterol + gamma-linolenoyl-CoA(4-) => CoA + Cholesterol-ester-ala  (endoplasmic reticulum)
   Genes: SOAT1 or SOAT2
   Evidence: PMID 2760547, 7822296, 9242919 Closed in the default model.

166. EC:3.1.1.13
   H2O + Cholesterol-ester-ala => H+ + cholesterol + alpha-linolenate  (endoplasmic reticulum)
   Genes: LIPA or CEL
   Evidence: PMID 11230747, 8112342 Closed in the default model.

167. EC:2.3.1.26
   cholesterol + gamma-linolenoyl-CoA(4-) => CoA + Cholesterol-ester-gla  (endoplasmic reticulum)
   Genes: SOAT1 or SOAT2
   Evidence: PMID 2760547, 7822296, 9242919 Closed in the default model.

168. EC:3.1.1.13
   H2O + Cholesterol-ester-gla => H+ + cholesterol + gamma-linolenate  (endoplasmic reticulum)
   Genes: LIPA or CEL
   Evidence: PMID 11230747, 8112342 Closed in the default model.

169. EC:2.3.1.26
   cholesterol + arachidonoyl-CoA(4-) => CoA + Cholesterol-ester-arach  (endoplasmic reticulum)
   Genes: SOAT1 or SOAT2
   Evidence: PMID 2760547, 7822296, 9242919 Closed in the default model.

170. EC:3.1.1.13
   H2O + Cholesterol-ester-arach => arachidonate + H+ + cholesterol  (endoplasmic reticulum)
   Genes: LIPA or CEL
   Evidence: PMID 11230747, 8112342 Closed in the default model.

171. 2-Deoxyuridine 5-diphosphate:oxidized-thioredoxin 2-oxidoreductase Pyrimidine metabolism EC:1.17.4.1
   H2O + dADP + Oxidized thioredoxin => ADP + Reduced thioredoxin  (mitochondrion)
   Genes: RRM2B and RRM1 and RRM2
   Evidence: PMID 5553404, 5671058

172. NADPH:oxidized-thioredoxin oxidoreductase Pyrimidine metabolism EC:1.8.1.9
   NADP+ + Reduced thioredoxin => H+ + NADPH + Oxidized thioredoxin  (mitochondrion)
   Genes: TXNRD2 or TXNRD1
   Evidence: PMID 5553404, 5671058

173. 2-Deoxyuridine 5-diphosphate:oxidized-thioredoxin 2-oxidoreductase Pyrimidine metabolism EC:1.17.4.1
   H2O + dGDP + Oxidized thioredoxin => GDP + Reduced thioredoxin  (mitochondrion)
   Genes: RRM2B and RRM1 and RRM2
   Evidence: PMID 5553404, 5671058

Subsystem: Unassigned